ADAM33 (ADAM metallopeptidase domain 33)
Signalling relations curated in SPIKE. Organism: Homo sapiens.

Interacts with: UBQLN4 (IP) [PMID 16713569]